S-adenosyl-L-methionine biosynthesis in Lactobacillus johnsonii (strain CNCM I-12250 / La1 / NCC 533)

Class: Amino-acid biosynthesis

Sub-pathway: S-adenosyl-L-methionine from L-methionine
Step 1 of 1: S-adenosylmethionine synthase, gene metK (LJ_0677), UniProt Q74KS4, EC 2.5.1.6
  L-methionine + ATP + H2O = S-adenosyl-L-methionine + phosphate + diphosphate [RHEA:21080]
  Cofactors: Mg(2+), K(+)
  Location: Cytoplasm
  Evidence for the pathway: by sequence model
